MNXR205036: reaction in the MetaNetX namespace

Reaction: 1,2-Diacylglycerol-VLDL-Pool (MNXM1563734) + H2O (WATER) = 1-Acylglycerol-VLDL-Pool (MNXM1563736) + Fatty-Acid-VLDL-Pool (MNXM1563757)
Not balanced or not checked.
Compounds:
- 1,2-Diacylglycerol-VLDL-Pool (MNXM1563734; vmhM:M00241), C5H6O5*2, charge 0, SMILES [*]C(=O)OC[C@H](CO)OC([*])=O
- H2O (WATER; mnx:WATER), H2O, charge 0, SMILES [H]O[H]
- 1-Acylglycerol-VLDL-Pool (MNXM1563736; vmhM:M00510), C4H7O4*, charge 0, SMILES [*]C(=O)OCC(O)CO
- Fatty-Acid-VLDL-Pool (MNXM1563757; vmhM:M01820), CHO2*, charge 0, SMILES [*]C(=O)O

The same reaction in each source database:
- VMH HMR_0008: Water + 1,2-Diacylglycerol-VLDL-Pool => Fatty-Acid-VLDL-Pool + 1-Acylglycerol-VLDL-Pool
